LYPD3
Organism: Homo sapiens
Identifier: O95274
Protein name: Ly6/PLAUR domain-containing protein 3

Regulation collected from pathway and interaction resources:
- AR (Androgen receptor) regulates transcription of LYPD3 [HTRIdb; PMID 20610535]
- Binding partners, no direction known: AGR3 [HINT, HPRD; PMID 12477722, 12592373]

Intercellular roles and location: adhesion, cell surface, extracellular, intracellular, peripheral, plasma membrane, plasma membrane peripheral, plasma membrane transmembrane, transmembrane, transmembrane predicted